MNXR103755: RE2888

Reaction: urate + H2O2 = urea + alloxan
Mass and charge balanced.

The same reaction in each source database:
- BiGG RE2888C (RE2888): Urea CH4N2O + Alloxan = Hydrogen peroxide + Urate C5H4N4O3
- BiGG RE2888C_1 (Peroxidase): 2 H+ + Urea CH4N2O + Alloxan = Hydrogen peroxide + Urate C5H4N4O3
- BiGG RE2888E (RE2888): Urea CH4N2O + Alloxan = Hydrogen peroxide + Urate C5H4N4O3
- BiGG RE2888N (RE2888): Alloxan + Urea CH4N2O = Hydrogen peroxide + Urate C5H4N4O3
- VMH RE2888C: Hydrogen peroxide + Urate => 2 h + Urea + Alloxan
- VMH RE2888E: Hydrogen peroxide + Urate => 2 h + Urea + Alloxan
- VMH RE2888N: Hydrogen peroxide + Urate => 2 h + Urea + Alloxan
